Text mining of the figure suggests these Homo sapiens genes: AXIN1, AXIN2, DVL3, DVL1, DVL2, SOX17

Caption: Simplified representation of (A) the signal pathway from reactive oxygen species (ROS) production (P5 induced) to eventual accumulation of β-catenin. Briefly, MG-63s respond to P5 with increased production of ROS, which inhibit AXIN-mediated degradation of β-catenin through Dishevelled (DVL). The width of the lines is proportional to the reaction kinetics (flux) through each reaction compared to Ref. Note that β-catenin accumulation typically induces increased AXIN synthesis. However, this is attenuated by the specific expression pattern, as shown in (B) the transcriptional regulation of β-catenin target gene expression on P5. A briefly elevated gene expression of T-cell specific transcription factor 4 (TCF4), inhibitor of β-catenin and TCF-4 (ICAT) and SRY-box transcription factor 17 (SOX17) leads to attenuated formation of the TCF/β-catenin complex (by ICAT) and proteosomal degradation of the β-catenin complex (by SOX17). The β-catenin target gene expression is thereby kept level despite its intracellular aggregation. The width of the lines is proportional to the reaction kinetics (flux) through each reaction compared to Ref.
Paper: ROS Dependent Wnt/β-Catenin Pathway and Its Regulation on Defined Micro-Pillars—A Combined In Vitro and In Silico Study. Susanne Staehlke, et al. Cells. 2020 Aug;9(8):1784. PMC7464713, Figure 9
Pathway figure: Simplified representation of (A) the signal pathway from reactive oxygen species (ROS) production (P5 induced) to eventual accumulation of Beta-catenin
